ELANE
Organism: Homo sapiens

Complexes listed under this subunit:
SLPI, ELANE [PDB; PDB:2z7f]
ELANE x2 [PDB; PDB:6e69, PDB:1h1b, PDB:5a0c, PDB:7whu, PDB:3q76, PDB:6sma, PDB:6f5m]